Icariside II Exerts Anti-Type 2 Diabetic Effect by Targeting PPARA/G: Involvement of ROS/NFKB/IRS1 Signaling Pathway
Icariside II Exerts Anti-Type 2 Diabetic Effect by Targeting PPARα/γ: Involvement of ROS/NF-κB/IRS1 Signaling Pathway. Yiqi Li, et al. Antioxidants (Basel). 2022 Sep;11(9):1705. PMC9495514, F11

Graphic abstract Schematic depicting the role of ICS II on T2DM. ICS II attenuated hyperglycemia and hyperlipidemia by targeting PPARα/γ: involvement of ROS/NF-κB/IRS1 signaling pathway, leading to reduced levels of inflammatory factors and oxidative stress, as well as alleviation of insulin resistance.
